# C3PO endoribonuclease complex
Organism: Mus musculus
Complex Portal accession: CPX-4629
Also called: TSN-TRAX complex; C3PO complex; Translin-TSNAX complex; Translin-TRAX complex
Assembly: Heterooctamer

Endoribonuclease complex which functions as the component 3 promoter of RISC (RNA-induced silencing complex). Cleaves the fragmented siRNA passenger strands and facilitates the activation of RNA-induced silencing complex (RISC), the effector complex of RNA interference (RNAi), and thus plays a role in post-transcriptional repression of gene expression through down-regulation of translation or induction of mRNA degradation.

Properties: Hetero-octamer barrel consisting of six TSN and two TSNAX subunits with a similar overall architecture as that of Translin homo-octamer. The two TSNAX subunits are located adjacently on one side of the barrel, resulting in an unusual asymmetric structural arrangement. Two TSN-TSNAX heterodimers and two TSN-TSN homodimers tetramerize side-by-side to form an asymmetric octameric barrel. The two TSNAX subunits are placed adjacently and interact with each other through their long alpha1 helices..

Gene Ontology: endoribonuclease activity (GO:0004521); siRNA binding (GO:0035197); production of siRNA involved in RNA interference (GO:0030422); endoribonuclease complex (GO:1902555); RNA-mediated post-transcriptional gene silencing (GO:0035194)

Components:
magnesium(2+) (CHEBI:18420)
Tsn (Translin, UniProt Q62348), 6 copies
Tsnax (Translin-associated protein X, UniProt Q9QZE7), 2 copies

Evidence: biological system reconstruction evidence based on orthology evidence used in manual assertion (ECO:0005544)